Integrated microRNA, gene expression and transcription factors signature in papillary thyroid cancer with lymph node metastasis
Integrated microRNA, gene expression and transcription factors signature in papillary thyroid cancer with lymph node metastasis. Nurul-Syakima Ab Mutalib, et al. PeerJ. 2016;4:e2119. PMC4918724, F5

The OxPhos-related genes significantly altered in PTC LNM-P compared to PTC LNN were depicted with red star. Pathway figure was obtained from KEGG (Kyoto Encyclopedia of Genes and Genomes) (, ; , ) in DAVID analysis.

Automatic matches of the figure's words to Homo sapiens gene names (unchecked): MT-CYB, MT-ND3, MT-ND4L, MT-ND4, MT-ND6, NDN, NDUFB3, NDUFB4, SDHB, SDHC, SDHD, SDHA, MT-CO2, MT-CO3, COX17
